Curated chemical-gene interactions, Comparative Toxicogenomics Database
Organism: organism not stated

The compound results in increased activity of protein:
- SMPD1 (PMID 20061541)

Interactions in context:
- EGF protein results in increased chemical synthesis of the compound (PMID 8364119)
- HERC1 protein binds to the compound (PMID 14960311)

Compound: Phosphatidylinositols (MeSH D010716)
